Alkaline ceramidase 3 (gene ACER3, UniProt Q9NUN7, HMDBP07413); also called AlkCDase 3, Alkaline CDase 3, Alkaline dihydroceramidase SB89, Alkaline phytoceramidase, aPHC

Organism: Homo sapiens
Type: enzyme
EC: 3.5.1.-, 3.5.1.23
Location: Golgi apparatus membrane; Endoplasmic reticulum membrane; Multi-pass membrane protein; Multi-pass membrane protein
General function: Involved in hydrolase activity, acting on carbon-nitrogen (but not peptide) bonds, in linear amides
Specific function: Hydrolyzes only phytoceramide into phytosphingosine and free fatty acid. Does not have reverse activity.
Domains: aPHC (PF05875)

Reactions
Dihydroceramide + Water = Fatty acid + Sphinganine (experimental data; R06518)

Pathways
Fabry disease (SMP00525); Gaucher Disease (SMP00349); Globoid Cell Leukodystrophy (SMP00348); Krabbe disease (SMP00526); Metachromatic Leukodystrophy (MLD) (SMP00347); sphingolipid metabolism; Starch and sucrose metabolism (map00500)

Associated metabolites
Sphinganine; Dihydroceramide; Water

Gene Ontology
Biological process: phytosphingosine biosynthetic process; positive regulation of cell proliferation; ceramide metabolic process; sphingosine biosynthetic process; phospholipid metabolic process
Cellular component: integral to Golgi membrane; integral to endoplasmic reticulum membrane
Component: cell part; integral to membrane; intrinsic to membrane; membrane part
Function: hydrolase activity, acting on carbon-nitrogen (but not peptide) bonds, in linear amides; catalytic activity; hydrolase activity; hydrolase activity, acting on carbon-nitrogen (but not peptide) bonds
Molecular function: phytoceramidase activity
Process: metabolic process; primary metabolic process; sphingoid metabolic process; cellular lipid metabolic process; lipid metabolic process; membrane lipid metabolic process; ceramide metabolic process; sphingolipid metabolic process

References
PMID 14702039, PMID 15489334, PMID 16554811, PMID 11356846